# methionine synthase
EC 2.1.1.13
Class: Transferases > Transferring one-carbon groups > Methyltransferases
Systematic name: 5-methyltetrahydrofolate:L-homocysteine S-methyltransferase
Also called: 5-methyltetrahydrofolate---homocysteine S-methyltransferase; 5-methyltetrahydrofolate---homocysteine transmethylase; N-methyltetrahydrofolate:L-homocysteine methyltransferase; N5-methyltetrahydrofolate methyltransferase; N5-methyltetrahydrofolate-homocysteine cobalamin methyltransferase; N5-methyltetrahydrofolic---homocysteine vitamin B12 transmethylase; B12 N5-methyltetrahydrofolate homocysteine methyltransferase; methyltetrahydrofolate---homocysteine vitamin B12 methyltransferase; tetrahydrofolate methyltransferase; tetrahydropteroylglutamate methyltransferase; tetrahydropteroylglutamic methyltransferase; vitamin B12 methyltransferase; cobalamin-dependent methionine synthase; methionine synthase (cobalamin-dependent); MetH

## Reaction
5-methyltetrahydrofolate + L-homocysteine = tetrahydrofolate + L-methionine

## Reactions in KEGG
Selenohomocysteine + 5-Methyltetrahydropteroyltri-L-glutamate <=> L-Selenomethionine + Tetrahydropteroyltri-L-glutamate (R09365)
5-Methyltetrahydrofolate + L-Homocysteine <=> Tetrahydrofolate + L-Methionine (R00946)

## Substrates
5-methyltetrahydrofolate; L-homocysteine

## Products
tetrahydrofolate; L-methionine

## Pathways
Cysteine and methionine metabolism (map00270)
Selenocompound metabolism (map00450)
One carbon pool by folate (map00670)
Metabolic pathways (map01100)
Biosynthesis of secondary metabolites (map01110)

## Comment
Contains zinc and cobamide. The enzyme becomes inactivated occasionally during its cycle by oxidation of Co(I) to Co(II). Reactivation by reductive methylation is catalysed by the enzyme itself, with S-adenosyl-L-methionine as the methyl donor and a reducing system. For the mammalian enzyme, the reducing system involves NADPH and EC 1.16.1.8, [methionine synthase] reductase. In bacteria, the reducing agent is flavodoxin, and no further catalyst is needed (the flavodoxin is kept in the reduced state by NADPH and EC 1.18.1.2, ferredoxin---NADP+ reductase). Acts on the monoglutamate as well as the triglutamate folate, in contrast with EC 2.1.1.14, 5-methyltetrahydropteroyltriglutamate---homocysteine S-methyltransferase, which acts only on the triglutamate.

## Orthologs
methionine synthase / methylenetetrahydrofolate reductase (NADH) (yitJ, K24042)
5-methyltetrahydrofolate--homocysteine methyltransferase (metH, MTR, K00548): human MTR; E. coli metH

## History
EC 2.1.1.13 created 1972, modified 2003

## References
Burton EG and Sakami W. The formation of methionine from the monoglutamate form of methyltetrahydrofolate by higher plants. Biochem Biophys Res Commun 36:228-34 (1969) PMID:5799642
FOSTER MA et al. COBALAMIN AND THE SYNTHESIS OF METHIONINE BY ESCHERICHIA COLI. Nature 201:39-42 (1964) PMID:14085561
Guest JR et al. Transfer of the methyl group from N5-methyltetrahydrofolates to homocysteine in Escherichia coli. Biochem J 92:497-504 (1964) PMID:5319972
LOUGHLIN RE et al. ENZYMATIC SYNTHESIS OF THE METHYL GROUP OF METHIONINE. VII. ISOLATION OF A COBALAMIN-CONTAINING TRANSMETHYLASE (5-METHYLTETRAHYDRO-FOLATE-HOMOCYSTEINE) FROM MAMMALIAN LIVER. J Biol Chem 239:2888-95 (1964) PMID:14216440
Taylor RT. Escherichia coli B N 5 -methyltetrahydrofolate-homocysteine cobalamin methyltransferase: gel-filtration behavior of apoenzyme and holoenzymes. Biochim Biophys Acta 242:355-64 (1971) PMID:4946148
Jarrett JT et al. Methionine synthase exists in two distinct conformations that differ in reactivity toward methyltetrahydrofolate, adenosylmethionine, and flavodoxin. Biochemistry 37:5372-82 (1998) PMID:9548919
Peariso K et al. Characterization of the zinc binding site in methionine synthase enzymes of Escherichia coli: The role of zinc in the methylation of homocysteine. J Am Chem Soc 120:8410-8416 (1998)
Hall DA et al. Interaction of flavodoxin with cobalamin-dependent methionine synthase. Biochemistry 39:10711-9 (2000) PMID:10978155
Bandarian V et al. Domain alternation switches B(12)-dependent methionine synthase to the activation conformation. Nat Struct Biol 9:53-6 (2002) PMID:11731805
